D-ribulose 1-phosphate glycolaldehyde-lyase (glycerone-phosphate-forming)
KEGG reaction R12696

[Equation]
D-Ribulose 1-phosphate <=> Glycerone phosphate + Glycolaldehyde

[Compounds]
  Glycerone phosphate (C00111, C3H7O6P)
  Glycolaldehyde (C00266, C2H4O2)
  D-Ribulose 1-phosphate (C22337, C5H11O8P)

[Substrate-product pairs]
  Glycerone phosphate / D-Ribulose 1-phosphate (RC00603)
  Glycolaldehyde / D-Ribulose 1-phosphate (RC00721)

[Pathways]
  Pentose and glucuronate interconversions (map00040)
  Glyoxylate and dicarboxylate metabolism (map00630)
  Metabolic pathways (map01100)

[Modules]
  Pentose bisphosphate pathway (nucleoside degradation), archaea, nucleoside/NMP => 3-PGA/glycerone phosphate (M00968)

[Enzymes]
  L-fuculose-phosphate aldolase (EC 4.1.2.17)
  (EC 4.1.2.-)

[Orthologs]
  L-fuculose-phosphate aldolase (fucA, K01628): E. coli fucA
  ribulose 1-phosphate aldolase (K01636)

[Cross-references]
  RHEA: 64875
